# Cyclin A1-CDK2 complex
Organism: Mus musculus
Complex Portal accession: CPX-2065
Assembly: Heterodimer

Essential for spermatogenesis, essential for passage of spermatocytes into meiosis I. Overexpression enhances S phase entry consistent with an oncogenic function. Complex formation enables substrate binding to the kinase, leads to a rearrangement of the catalytic site and exposes Thr-160 of CDK2 for phosphorylation and subsequent activation.

Gene Ontology: cyclin A1-CDK2 complex (GO:0097123); spermatogenesis (GO:0007283); regulation of meiotic cell cycle (GO:0051445)

Components:
Cdk2 (Cyclin-dependent kinase 2, UniProt P97377), 1 copy
Ccna1 (Cyclin-A1, UniProt Q61456), 1 copy

Evidence: biological system reconstruction evidence based on homology evidence used in manual assertion (ECO:0005610)